Rbm8a (MGI:MGI:1913129)
Organism: Mus musculus
Type: Gene Ontology causal activity model

Annotated activities:
- Rbm8a has mRNA binding [PMID 11030346]
Other statements:
- Rbm8a (located in nucleus) [PMID 11030346]